Xu2002 - Blood Coagulation Model of Activated Factors with Platelet Activation (BioModels MODEL1806130001)

System of ODEs to describe the dynamics of several activated factors of blood coagulation. Publication introduces a platelet activation term for synthesis of Xa and IIa.
Publication: Dynamic model of the role of platelets in the blood coagulation system. | Xu CQ, Zeng YJ, Gregersen H | Medical engineering & physics , 11/ 2002 , Volume 24 , Issue 9 , pages: 587-593 , PubMed ID: 12376045 | Biomechanics Research Center, Beijing Polytechnic University, 100022, Beijing, China. | In order to confirm which process is the most important in the blood coagulation cascade, a dynamic model of the function of platelets in blood coagulation is provided based on biochemical experiments. A series of conclusions based on qualitative analysis and mathematical simulation are drawn about the influence of the activation rate of factor VIII and factor IX on the generation of thrombin (IIa). It is evident that the pro-coagulation stimulus must exceed a threshold value to initiate the coagulation cascade. The value is related to the rate of platelet activation, the binding constant d2. The stability of the fixed value is also related to the pro-coagulation stimulus. This article also evaluates the influence of the stimulus strength and the activated rate parameter of platelets on thrombin. The proportion of platelets activated at any given time is designated c. To each c, we obtain a maximum concentration of thrombin. It is evident that when the level of factor IX is below 1% of normal levels, the rate of thrombin generation reduces dramatically resulting in severe bleeding tendency.

Format: SBML (L2V4)

Annotations: isDescribedBy (1 statement); PubMed 12376045; hasTaxon (1 statement); Taxonomy Homo sapiens; isVersionOf (1 statement); Gene Ontology blood coagulation; hasPart (1 statement); Gene Ontology platelet activation